GNAT2: pathway-derived functional interactions
Reactome functional interaction network. Organism: Homo sapiens.

GNAT2 acts on [activation] CNGA3, CNGB3.
GNAT2 is acted on by [activation] GNB5, RGS9, RGS9BP.
GNAT2 is acted on by [catalysis, same complex, shared input] OPN1LW, OPN1SW, RHO.
GNAT2 is functionally linked, without direction, to [same complex, same reaction] OPN1MW3.
GNAT2 is functionally linked, without direction, to [same complex, shared input] FZD2, FZD3, FZD4, FZD5, FZD6, GNB3, GNGT2, PDE6A, PDE6B, PDE6G, PDE6H.
GNAT2 is functionally linked, without direction, to [same complex] GNB1, GNG2.
GNAT2 is functionally linked, without direction, to [same reaction, shared input] PDE6C.